N1c-N1d:*-C1a:C1a+C1a+C1b-C1a+C1a+C1b
KEGG reaction class RC00496 (atom-type changes at the reaction centre, the different atoms and the matched atoms)

Substrate-product pairs
- Betaine / N,N-Dimethylglycine
- N,N-Dimethylornithine lipid / N,N,N-Trimethylornithine lipid
- Protein N6,N6-dimethyl-L-lysine / Protein N6,N6,N6-trimethyl-L-lysine
- Choline phosphate / Phosphodimethylethanolamine
- N-Dimethyl-2-aminoethylphosphonate / N-Trimethyl-2-aminoethylphosphonate
- Phosphatidylcholine / Phosphatidyl-N-dimethylethanolamine

Reactions
- S-Adenosyl-L-methionine + N,N-Dimethylglycine <=> S-Adenosyl-L-homocysteine + Betaine (R07244)
- S-Adenosyl-L-methionine + N,N-Dimethylornithine lipid <=> S-Adenosyl-L-homocysteine + N,N,N-Trimethylornithine lipid (R11800)
- Protein N6,N6,N6-trimethyl-L-lysine + 2-Oxoglutarate + Oxygen <=> Protein N6,N6-dimethyl-L-lysine + Succinate + Formaldehyde + CO2 (R12460)
- S-Adenosyl-L-methionine + Protein N6,N6-dimethyl-L-lysine <=> S-Adenosyl-L-homocysteine + Protein N6,N6,N6-trimethyl-L-lysine (R04867)
- S-Adenosyl-L-methionine + Phosphodimethylethanolamine <=> S-Adenosyl-L-homocysteine + Choline phosphate (R06869)
- N-Dimethyl-2-aminoethylphosphonate + Activated methyl group <=> N-Trimethyl-2-aminoethylphosphonate (R02592)
- Betaine + L-Homocysteine <=> N,N-Dimethylglycine + L-Methionine (R02821)
- Betaine + NADH + H+ + Oxygen <=> N,N-Dimethylglycine + NAD+ + Formaldehyde + H2O (R13016)
- Betaine + Co(I) corrinoid protein <=> N,N-Dimethylglycine + Methyl-Co(III) corrinoid protein (R12787)
- S-Adenosyl-L-methionine + Phosphatidyl-N-dimethylethanolamine <=> S-Adenosyl-L-homocysteine + Phosphatidylcholine (R01320)

Pathways
- Glycine, serine and threonine metabolism (rn00260)
- Lysine degradation (rn00310)
- Phosphonate and phosphinate metabolism (rn00440)
- Glycerophospholipid metabolism (rn00564)
- One carbon pool by folate (rn00670)
- Metabolic pathways (rn01100)
- Biosynthesis of secondary metabolites (rn01110)

Orthologs
- glycine betaine monooxygenase A [EC:1.14.13.251] (K00479)
- betaine-homocysteine S-methyltransferase [EC:2.1.1.5] (K00544)
- phosphatidyl-N-methylethanolamine N-methyltransferase [EC:2.1.1.71] (K00550)
- phosphatidylethanolamine/phosphatidyl-N-methylethanolamine N-methyltransferase [EC:2.1.1.17 2.1.1.71] (K00551)
- phosphatidylethanolamine/phosphatidyl-N-methylethanolamine N-methyltransferase [EC:2.1.1.17 2.1.1.71] (K00570)
- phosphoethanolamine N-methyltransferase [EC:2.1.1.103] (K05929)
- [histone H3]-lysine4 N-trimethyltransferase ASH1L [EC:2.1.1.354] (K06101)
- [histone H3]-lysine4 N-trimethyltransferase MLL1 [EC:2.1.1.354] (K09186)
- [histone H3]-lysine4 N-trimethyltransferase MLL2 [EC:2.1.1.354] (K09187)
- [histone H3]-lysine4 N-trimethyltransferase MLL3 [EC:2.1.1.354] (K09188)
- [histone H3]-lysine4 N-trimethyltransferase MLL5 [EC:2.1.1.354] (K09189)
- [histone H3]-lysine9 N-trimethyltransferase SUV39H [EC:2.1.1.355] (K11419)
- [histone H3]-lysine9 N-trimethyltransferase EHMT [EC:2.1.1.355] (K11420)
- [histone H3]-N6,N6-dimethyl-lysine9 N-methyltransferase [EC:2.1.1.366] (K11421)
- [histone H3]-lysine4 N-trimethyltransferase SETD1 [EC:2.1.1.354] (K11422)
- [histone H3]-lysine36 N-trimethyltransferase [EC:2.1.1.359] (K11423)
- [histone H3]-lysine36 N-dimethyltransferase NSD2 [EC:2.1.1.357] (K11424)
- [histone H3]-lysine4 N-dimethyltransferase / [histone H3]-lysine27 N-dimethyltransferase [EC:2.1.1.370 2.1.1.371] (K11425)
- [histone H3]-lysine4/36 N-trimethyltransferase SMYD [EC:2.1.1.354 2.1.1.357] (K11426)
- [histone H3]-lysine79 N-trimethyltransferase [EC:2.1.1.360] (K11427)
- [histone H3]-lysine27 N-trimethyltransferase EZH2 [EC:2.1.1.356] (K11430)
- [histone H3]-lysine9 N-trimethyltransferase PRDM2 [EC:2.1.1.355] (K11432)
- dimethylglycine N-methyltransferase [EC:2.1.1.161] (K13042)
- [histone H3]-lysine4 N-trimethyltransferase MLL4 [EC:2.1.1.354] (K14959)
- [histone H3]-lysine36 N-dimethyltransferase NSD1 [EC:2.1.1.357] (K15588)
- [histone H3]-lysine27 N-trimethyltransferase EZH1 [EC:2.1.1.356] (K17451)
- [histone H3]-lysine9 N-trimethyltransferase SETDB2 [EC:2.1.1.355] (K18494)
- [cytochrome c]-lysine N-methyltransferase [EC:2.1.1.59] (K18804)
- calmodulin-lysine N-methyltransferase [EC:2.1.1.60] (K18826)
- [histone H3]-lysine4 N-trimethyltransferase PRDM7/9 [EC:2.1.1.354] (K20796)
- glycine betaine monooxygenase B [EC:1.14.13.251] (K21832)
- ornithine lipid N-methyltransferase [EC:2.1.1.344] (K22309)
- [histone H3]-lysine4 N-trimethyltransferase ATXR3 [EC:2.1.1.354] (K22748)
- [histone H3]-lysine36 N-trimethyltransferase [EC:2.1.1.359] (K23700)
- [histone H4]-lysine20 N-trimethyltransferase [EC:2.1.1.372] (K24407)
- glycine betaine---corrinoid protein Co-methyltransferase [EC:2.1.1.376] (K25220)
